Organism: Homo sapiens

Ligands in cell-cell communication lists:
- CALM1 (Calmodulin-1): listed by CellTalkDB, Guide to Pharmacology (via LIANA), LIANA consensus, LRdb, NicheNet v1, NicheNet v2, OmniPath ligrecextra, iTALK; stimulation; PMID 23456740, 3021730, 12135876
- CALM3 (Calmodulin-3): listed by CellTalkDB, Guide to Pharmacology (via LIANA), LIANA consensus, LRdb, NicheNet v1, NicheNet v2, OmniPath ligrecextra, iTALK; stimulation; PMID 23456740, 3021730
- CALM2 (Calmodulin-2): listed by CellTalkDB, Guide to Pharmacology (via LIANA), LRdb, NicheNet v1, NicheNet v2, OmniPath ligrecextra, iTALK; stimulation; PMID 32196115, 3021730
- APP (Amyloid-beta precursor protein): listed by NicheNet v1; predicted

Receptor: PDE1A
Protein name: Dual specificity calcium/calmodulin-dependent 3',5'-cyclic nucleotide phosphodiesterase 1A